Pathway figure: Mechanisms of Annexin A1 in tumorigenesis
Paper: Advancements of Annexin A1 in inflammation and tumorigenesis. Gang Shao, et al. Onco Targets Ther. 2019;12:3245-3254. PMC6500875, Figure 3
Possible Homo sapiens genes, matched automatically to the figure's text: TGFB1, CDH1, TGFB2, SNAI1, NFKB1, MAPK3, TGFB3, MMP9, SMAD3, MAPK1, SMAD4, SMAD2

Caption: Mechanisms of Annexin A1 in tumorigenesis. (A) Annexin A1 promotes cell invasion by activating ERK/ITGB1BP1 signaling pathway through PFRs in gastrointestinal cancer cells, and Annexin A1 inhibits the activity of COX-2 to promote cell proliferation. (B) Annexin A1 promotes EMT through NF-κB and TGFβ signal pathway to increase invasion and migration of breast cancer cells, while TGFβ inhibitor SB-431542 can transform tumor cells back into epithelial cells. Annexin A1 also induces drug resistance in breast cancer cells. (C) Annexin A1 promotes cell proliferation, migration, and invasion of esophageal squamous cell carcinoma cells by promoting Snail and inhibiting E-cadherin.
